Reaction: Xyloglucan + XXXGol <-> Xyloglucan (SABIO-RK)

Arabidopsis thaliana: xyloglucan:xyloglucosyl transferase (EC 2.4.1.207), XTH31 (P93046). Source: Distinct catalytic capacities of two aluminium-repressed Arabidopsis thaliana xyloglucan endotransglucosylase/hydrolases, XTH15 and XTH31, heterologously produced in Pichia (PMID 25446234).
  - Xyloglucan + XXXGol => Xyloglucan; rate law Michaelis-Menten; recombinant; pH 5.5, 20 °C; concentration(unknown compound) 0.65 mg/ml, concentration(Xyloglucan) 2.5 mg/ml, concentration(XXXGol) 0 to 0.001 M, Km(XXXGol) 8.6e-05 M
Arabidopsis thaliana: xyloglucan:xyloglucosyl transferase (EC 2.4.1.207), XTH15 (Q38911). Source: Distinct catalytic capacities of two aluminium-repressed Arabidopsis thaliana xyloglucan endotransglucosylase/hydrolases, XTH15 and XTH31, heterologously produced in Pichia (PMID 25446234).
  - XXXGol + Xyloglucan => Xyloglucan; rate law Michaelis-Menten; recombinant; pH 5.5, 20 °C; concentration(unknown compound) 0.65 mg/ml, concentration(Xyloglucan) 2.5 mg/ml, concentration(XXXGol) 0 to 0.0005 M, Km(XXXGol) 3.1e-05 M
  - XXXGol + Xyloglucan => Xyloglucan; rate law Michaelis-Menten; recombinant; pH 5.5, 20 °C; Km(Xyloglucan) 2.87 mg/ml, concentration(unknown compound) 0.65 mg/ml, concentration(Xyloglucan) 0 to 10 mg/ml, concentration(XXXGol) 0.0003 M